RUSC2 (Homo sapiens): relations recorded in Comparative Toxicogenomics Database
Gene-to-gene relations here were derived automatically, often by joining two papers through a shared chemical. They need not mean that one gene acts on the other.

RUSC2 has its expression controlled by TGFB1 [PMID 30165855].
RUSC2 is affected by 17beta-estradiol [PMID 30165855]; Copper [PMID 20971185]; FR900359 [PMID 37730182]; Lactic Acid [PMID 30851411]; N(alpha)-methyl-L-tryptophan [PMID 31054353]; Selenium [PMID 19244175]; aristolochic acid A [PMID 33212167]; copper(II) sulfate [PMID 19549813]; cyclosporin A [PMID 25562108]; dicrotophos [PMID 28302478]; leflunomide [PMID 28988120]; methylarsonous acid [PMID 24625837]; paracetamol [PMID 29067470]; phenobarbital [PMID 19159669]; silicon dioxide [PMID 19073995, 25351596, 29203145]; temozolomide [PMID 31758290]; valproic acid [PMID 29154799].